One subsystem of iCHOv1, a genome-scale metabolic model of Cricetulus griseus: 3 reactions and 3 genes.

reaction | equation | compartment | EC | gene rule | PMID
L-serine deaminase | L-Serine -> Ammonium + Pyruvate | cytosol | 4.3.1.15, 4.3.1.19, 4.3.1.17 | Sdsl or Sds | -
L-Cysteine L-homocysteine-lyase (deaminating) Cysteine metabolism EC:4.4.1.1 | L-Cysteine + H2O <-> Hydrosulfide + H+ + Ammonium + Pyruvate | cytosol | - | - | -
3-Mercaptopyruvate:cyanide sulfurtransferase Cysteine metabolism EC:2.8.1.2 | H+ + Mercaptopyruvate + Sulfite -> Hydroxidodioxidosulfidosulfate(1-) + Pyruvate | cytosol | - | Mpst | -

Genes: Sdsl, Sds, Mpst

Subsystem: CYSTEINE METABOLISM